Organism: Homo sapiens
Source: UniProt location, location

Members (6):
CDC14A, DCDC2, ELMOD3, GRXCR1, RSPH9, STRC

Category: Kinocilium